succinyl-CoA synthetase

Organism: Escherichia coli K-12

Subunits:
Succinyl-CoA ligase [ADP-forming] subunit alpha (sucD, UniProt P0AGE9), 2 copies, EC 6.2.1.5. Involved in catalytic activity. ATP + succinate + CoA = ADP + phosphate + succinyl-CoA.
Succinyl-CoA ligase [ADP-forming] subunit beta (sucC, UniProt P0A836), 2 copies, EC 6.2.1.5. Involved in ATP binding. ATP + succinate + CoA = ADP + phosphate + succinyl-CoA.

Reactions catalysed:
Succinyl-CoA + Adenosine diphosphate + Phosphate => Adenosine triphosphate + Coenzyme A + Succinic acid